# Chromosomal Instability
Organism: Homo sapiens
Source: DisGeNet, disease

Members (8):
1. AURKA, CKAP5, KIF11, LXN, PPP2R2A, PPP2R5C, PPP2R5E, RPS3